# SCO1956 regulon

Organism: Streptomyces coelicolor A3(2)
Source: RegPrecise 3
Regulator type: Transcription factor
Regulation mode: repressor
Size: 2 genes in 1 operons
Method: comparative genomics reconstruction; positions are relative to the first gene's start codon

Regulated operons:
Operon SCO1956-scrK
  Site: AAACGCTTGCGCAAGCGTTT at -85 (score 7.7)
  SCO1956: Transcriptional regulator, LacI family
  scrK (SCO1957): Fructokinase (EC 2.7.1.4)

Biological process: Sugar utilization
Regulator family: LacI
Regulator locus tag: SCO1956
Regulog: SCO1956 - Streptomycetaceae
